3-dinitrobenzene
organism not stated, Comparative Toxicogenomics Database, MeSH C017906

Interactions in context:
- 3-dinitrobenzene binds to [ADA protein binds to Adenosine] (PMID 22106038)
- 3-dinitrobenzene binds to and results in decreased activity of ADA protein (PMID 22106038)
